Organism: Aliivibrio fischeri (strain MJ11) (Vibrio fischeri)

Sub-pathway: 1-deoxy-D-xylulose 5-phosphate from D-glyceraldehyde 3-phosphate and pyruvate
Step 1 of 1: 1-deoxy-D-xylulose-5-phosphate synthase, gene dxs (VFMJ11_0731), UniProt B5FBG6, EC 2.2.1.7
  D-glyceraldehyde 3-phosphate + pyruvate + H(+) = 1-deoxy-D-xylulose 5-phosphate + CO2 [RHEA:12605]
  Cofactors: Mg(2+), thiamine diphosphate
  Evidence for the pathway: by sequence model

Pathway: 1-deoxy-D-xylulose 5-phosphate biosynthesis (metabolic intermediate biosynthesis) in Aliivibrio fischeri (strain MJ11) (Vibrio fischeri).
